MNXR184187: aminopeptidase B

Reaction: Peptide-with-N-terminal-Arginine (MNXM1091409) + H2O (WATER) = H(+) (MNXM1) + N-Terminal amino acid (MNXM729030) + L-arginine (MNXM739527)
Mass and charge balanced.
Compounds:
- Peptide-with-N-terminal-Arginine (MNXM1091409; seedM:cpd36529), C8H17N5O2*2, charge 2, SMILES [*]C(=O)[C@H]([*])NC(=O)[C@@H]([NH3+])CCCNC(N)=[NH2+]
- H2O (WATER; mnx:WATER), H2O, charge 0, SMILES [H]O[H]
- H(+) (MNXM1; mnx:PROTON), H, charge 1, SMILES [H+]
- N-Terminal amino acid (MNXM729030; keggC:C01076), C2H3NO*2, charge 0, SMILES [*]C(=O)[C@H]([*])N
- L-arginine (MNXM739527; chebi:32682), C6H15N4O2, charge 1, SMILES NC(=[NH2+])NCCC[C@H]([NH3+])C(=O)[O-]
EC numbers: 3.4.11.6 (aminopeptidase B)

The same reaction in each source database:
- ModelSEED rxn41682: H2O + Peptide-with-N-terminal-Arginine = L-Arginine + N-Terminal amino acid
